Letrozole
Mus musculus, Comparative Toxicogenomics Database, MeSH D000077289

Letrozole results in increased expression of protein:
- Elk1, Grb2, Map2k1, Map2k2, Raf1, Shc1 (PMID 15967659)
- Ins1, Lhb, Vegfa (PMID 37030623)

Letrozole results in decreased expression of mRNA:
- Ar, Cyp11a1, Cyp19a1, Esr1, Fshr, Kitl, Lhcgr (PMID 37030623)
- Cyp17a1 (PMID 37254606)

Letrozole results in decreased activity of protein:
- Cat (PMID 37030623)
- Cyp19a1 (PMID 15967659)

Letrozole results in increased expression of mRNA:
- Cyp17a1 (PMID 37030623)

Letrozole results in decreased expression of protein:
- Fshb (PMID 37030623)

Interactions in context:
- [Letrozole results in decreased abundance of Estradiol] which results in decreased expression of ANGPT2 mRNA (PMID 19620711)
- [Letrozole results in decreased abundance of Estradiol] which results in decreased expression of ANGPT4 mRNA (PMID 19620711)
- Letrozole affects the reaction [Cadmium affects the expression of AQP2 mRNA] (PMID 35236366)
- diacerein inhibits the reaction [Letrozole results in decreased expression of AR mRNA] (PMID 37030623)
- Letrozole affects the reaction [Cadmium affects the expression of ARG2 mRNA] (PMID 35236366)
- Letrozole affects the reaction [Cadmium affects the expression of BFSP2 mRNA] (PMID 35236366)
- [Letrozole results in decreased abundance of Estradiol] which results in decreased expression of BMP2 mRNA (PMID 19620711)
- diacerein inhibits the reaction [Letrozole results in decreased activity of CAT protein] (PMID 37030623)
- diacerein inhibits the reaction [Letrozole results in decreased expression of CYP11A1 mRNA] (PMID 37030623)
- Letrozole inhibits the reaction [Cadmium results in decreased expression of CYP11A1 mRNA] (PMID 35236366)
- Letrozole inhibits the reaction [Cadmium results in decreased expression of CYP11A1 protein] (PMID 35236366)
- diacerein inhibits the reaction [Letrozole results in increased expression of CYP17A1 mRNA] (PMID 37030623)
- [Letrozole co-treated with tris(2,3-dibromopropyl)isocyanurate] results in decreased expression of CYP17A1 mRNA (PMID 37254606)
- Letrozole inhibits the reaction [Cadmium results in decreased expression of CYP17A1 mRNA] (PMID 35236366)
- Letrozole inhibits the reaction [Cadmium results in decreased expression of CYP17A1 protein] (PMID 35236366)
- diacerein inhibits the reaction [Letrozole results in decreased expression of CYP19A1 mRNA] (PMID 37030623)
- [Letrozole results in decreased abundance of Estradiol] which results in decreased expression of EPAS1 mRNA (PMID 19620711)
- diacerein inhibits the reaction [Letrozole results in decreased expression of ESR1 mRNA] (PMID 37030623)
- diacerein inhibits the reaction [Letrozole results in decreased expression of FSHB protein] (PMID 37030623)
- diacerein inhibits the reaction [Letrozole results in decreased expression of FSHR mRNA] (PMID 37030623)
- Letrozole affects the reaction [Cadmium affects the expression of HOXA6 mRNA] (PMID 35236366)
- [Letrozole co-treated with tris(2,3-dibromopropyl)isocyanurate] results in decreased expression of HSD17B4 mRNA (PMID 37254606)
- [Letrozole co-treated with Cadmium] results in increased expression of HSD17B7 mRNA (PMID 35236366)
- Letrozole inhibits the reaction [Cadmium results in decreased expression of HSD3B6 mRNA] (PMID 35236366)
- [Letrozole co-treated with Cadmium] results in increased expression of HSD3B7 mRNA (PMID 35236366)
- diacerein inhibits the reaction [Letrozole results in increased expression of INS1 protein] (PMID 37030623)
- diacerein inhibits the reaction [Letrozole results in decreased expression of KITL mRNA] (PMID 37030623)
- Letrozole affects the reaction [Cadmium affects the expression of KLK1B21 mRNA] (PMID 35236366)
- diacerein inhibits the reaction [Letrozole results in increased expression of LHB protein] (PMID 37030623)
- Letrozole promotes the reaction [Cadmium results in increased expression of LHB protein] (PMID 35236366)
- Letrozole inhibits the reaction [Cadmium results in decreased expression of LHCGR mRNA] (PMID 35236366)
- Letrozole inhibits the reaction [Cadmium results in decreased expression of LHCGR protein] (PMID 35236366)
- diacerein inhibits the reaction [Letrozole results in decreased expression of LHR mRNA] (PMID 37030623)
- Letrozole results in increased expression of and results in increased phosphorylation of MAPK1 protein (PMID 15967659)
- Letrozole results in increased expression of and results in increased phosphorylation of MAPK3 protein (PMID 15967659)
- [Letrozole results in decreased abundance of Estradiol] which results in decreased expression of PECAM1 protein (PMID 19620711)
- Letrozole results in increased expression of and results in increased phosphorylation of RPS6KA1 protein (PMID 15967659)
- diacerein inhibits the reaction [Letrozole results in increased expression of VEGFA protein] (PMID 37030623)

Effects on cell and tissue processes:
- diacerein inhibits the reaction [[Letrozole affects cholesterol metabolic process] which results in increased abundance of Cholesterol], in Serum (PMID 37030623)
- Letrozole affects cholesterol metabolic process, in Serum (PMID 37030623)
- [Letrozole affects cholesterol metabolic process] which results in increased abundance of Cholesterol, in Serum (PMID 37030623)
- diacerein inhibits the reaction [[Letrozole affects ovulation cycle process] which results in increased diestrus], in Ovary (PMID 37030623)
- [Letrozole affects ovulation cycle process] which results in increased diestrus, in Ovary (PMID 37030623)
- diacerein inhibits the reaction [[Letrozole affects estrogen metabolic process] which results in decreased abundance of Estrogens], in Serum (PMID 37030623)
- Letrozole affects estrogen metabolic process, in Serum (PMID 37030623)
- [Letrozole affects estrogen metabolic process] which results in decreased abundance of Estrogens, in Serum (PMID 37030623)
- Letrozole inhibits the reaction [[Cadmium affects estrogen metabolic process] which results in increased abundance of Estradiol], in Serum (PMID 35236366)
- Letrozole affects ovulation cycle process, in Ovary (PMID 37030623)
- Letrozole affects progesterone metabolic process, in Astrocytes, Cells, Cultured (PMID 37254606)
- [Letrozole affects progesterone metabolic process] which results in increased abundance of Progesterone, in Astrocytes, Cells, Cultured (PMID 37254606)
- [Letrozole co-treated with tris(2,3-dibromopropyl)isocyanurate] affects progesterone metabolic process, in Astrocytes, Cells, Cultured (PMID 37254606)
- [[Letrozole co-treated with tris(2,3-dibromopropyl)isocyanurate] affects progesterone metabolic process] which results in increased abundance of Progesterone, in Astrocytes, Cells, Cultured (PMID 37254606)
- Letrozole affects progesterone secretion, in Astrocytes, Cells, Cultured, Extracellular Space (PMID 37254606)
- [Letrozole affects progesterone secretion] which results in increased secretion of Progesterone, in Astrocytes, Cells, Cultured, Extracellular Space (PMID 37254606)
- [Letrozole co-treated with tris(2,3-dibromopropyl)isocyanurate] affects progesterone secretion, in Astrocytes, Cells, Cultured, Extracellular Space (PMID 37254606)
- [[Letrozole co-treated with tris(2,3-dibromopropyl)isocyanurate] affects progesterone secretion] which results in increased secretion of Progesterone, in Astrocytes, Cells, Cultured, Extracellular Space (PMID 37254606)
- Letrozole inhibits the reaction [Cadmium affects seminiferous tubule development], in Seminiferous Tubules (PMID 35236366)
- Letrozole inhibits the reaction [Cadmium results in decreased spermatogenesis], in Epididymis, Spermatozoa (PMID 35236366)
- Letrozole inhibits the reaction [Cadmium results in decreased sperm motility], in Epididymis (PMID 35236366)
- diacerein inhibits the reaction [Letrozole results in decreased superoxide dismutase activity] (PMID 37030623)
- Letrozole results in decreased superoxide dismutase activity (PMID 37030623)
- diacerein inhibits the reaction [[Letrozole affects testosterone biosynthetic process] which results in increased abundance of Testosterone], in Serum (PMID 37030623)
- Letrozole affects testosterone biosynthetic process, in Serum (PMID 37030623)
- Letrozole affects testosterone biosynthetic process, in Astrocytes, Cells, Cultured (PMID 37254606)
- [Letrozole affects testosterone biosynthetic process] which results in decreased abundance of Testosterone, in Astrocytes, Cells, Cultured (PMID 37254606)
- [Letrozole affects testosterone biosynthetic process] which results in increased abundance of Testosterone, in Serum (PMID 37030623)
- [Letrozole co-treated with tris(2,3-dibromopropyl)isocyanurate] affects testosterone biosynthetic process, in Astrocytes, Cells, Cultured (PMID 37254606)
- [[Letrozole co-treated with tris(2,3-dibromopropyl)isocyanurate] affects testosterone biosynthetic process] which results in decreased abundance of Testosterone, in Astrocytes, Cells, Cultured (PMID 37254606)
- Letrozole inhibits the reaction [[Cadmium affects testosterone biosynthetic process] which results in decreased abundance of Testosterone], in Serum (PMID 35236366)
- diacerein inhibits the reaction [[Letrozole affects triglyceride metabolic process] which results in increased abundance of Triglycerides], in Serum (PMID 37030623)
- Letrozole affects triglyceride metabolic process, in Serum (PMID 37030623)
- [Letrozole affects triglyceride metabolic process] which results in increased abundance of Triglycerides, in Serum (PMID 37030623)
